Organism: Homo sapiens
Source: HPA subcellular, main location

Members (68):
1. AFF1, ANKRD34B, ANKRD52, ATG4D, ATRNL1, AURKAIP1, BCAT2, BRI3BP, CALHM2, CARS2, CASQ1, CCDC51, CD72, CHCHD1, COA7, CPT2, CREBZF, DAP3, DHRS7, DMAC2L, EIF4EBP2, ENY2, FAM171B, FASTKD3, FOXB1, FOXN4, GPX4, GUF1, IRX6, JARID2, MORN1, MRPL21, MRPL43, MXD1, NARS2, NRDE2, OMA1, OPA1, ORAI2, PAM16, PCBP3, PCP4L1, PCYOX1L, PDHX, PDK2, PFDN2, PIWIL4, PSMG4, PUS1, RPS6KA6
2. SARS2, SFXN4, SFXN5, SPATA2L, SPMIP4, TFAP4, TIMM17A, TIMM50, TMPPE, TRABD, TRIAP1, TTC9B, UQCC3, UQCC5, XAF1, ZMAT2, ZNF782, ZNF875

Category: Mitochondria;Nucleoplasm